Pathway figure: Growth suppression by MYC inhibition in small cell lung cancer cells with TP53 and RB1 inactivation
Paper: Growth suppression by MYC inhibition in small cell lung cancer cells with TP53 and RB1 inactivation. Francesco Paolo Fiorentino, et al. Oncotarget. 2016 May 24;7(21):31014-31028. PMC5058735, F9
Automatic matches of the figure's words to Homo sapiens gene names (unchecked): MYCL, MYC, MYCN, TP73

Caption: . MYC, MYCL and MYCN inhibition by Omomyc induces cell cycle arrest through the activation of p21, in some cases through the TP73 pathway.
